eukaryotic initiation elongation factor 5A (Eukaryotic translation initiation factor 5A-1, EIF5A, UniProt P63241)

Organism: Homo sapiens

Function
mRNA-binding protein involved in translation elongation. Has an important function at the level of mRNA turnover, probably acting downstream of decapping. Involved in actin dynamics and cell cycle progression, mRNA decay and probably in a pathway involved in stress response and maintenance of cell wall integrity. With syntenin SDCBP, functions as a regulator of TP53/p53 and TP53/p53-dependent apoptosis. Regulates also TNF- alpha-mediated apoptosis. Mediates effects of polyamines on neuronal process extension and survival. May play an important role in brain development and function, and in skeletal muscle stem cell differentiation. Also described as a cellular cofactor of human T-cell leukemia virus type I (HTLV-1) Rex protein and of human immunodeficiency virus type 1 (HIV-1) Rev protein, essential for mRNA export of retroviral transcripts

Reactions it takes part in
eukaryotic initiation elongation factor 5A => DEOXYHYPUSINE EUKARYOTIC INITIATION ELONGATION FACTOR 5A; catalysed by DHPS